Relations of Homo sapiens SI in Recon X, through Pathway Commons
Pathway Commons derived these pairs by rule from the database's reactions. Any PMIDs belong to those reactions, and may not test the pair.

SI catalyses a step that follows the step catalysed by A4GALT [PMID 10748143, 11945275]; ACOT8 [PMID 179827, 9305892, 11945275]; ALDH5A1 [PMID 4276999, 11945275]; ALG5 [PMID 8280060, 10359825, 11945275]; AMY1A [PMID 807575, 1256470, 2452973, 3897250, 5849827, 8368500 and 11 more]; AMY1B [PMID 807575, 1256470, 2452973, 3897250, 5849827, 8368500 and 11 more]; AMY1C [PMID 807575, 1256470, 2452973, 3897250, 5849827, 8368500 and 11 more]; AMY2A [PMID 807575, 1256470, 2452973, 3897250, 5849827, 8368500 and 11 more]; AMY2B [PMID 807575, 1256470, 2452973, 3897250, 5849827, 8368500 and 11 more]; CMPK1 [PMID 10462544, 11912132, 11945275]; DPM2 [PMID 7680492, 8193350, 8407896, 8806613, 9325057, 9463366 and 6 more]; GNE [PMID 10330343, 10431835, 11945275]; GYG1 [PMID 8602861, 9857012, 11945275, 15238248]; GYG2 [PMID 8602861, 9857012, 11945275, 15238248]; GYS1 [PMID 8602861, 9857012, 11945275, 15238248]; GYS2 [PMID 8602861, 9857012, 11945275, 15238248]; HAS2 [PMID 8651928, 8798477, 8798544, 9083017, 11945275, 12512858]; HAS3 [PMID 8651928, 8798477, 8798544, 9083017, 11945275, 12512858]; KIAA0319 [PMID 4276999, 11945275]; NME1 [PMID 11945275]; NME2 [PMID 11945275]; NME3 [PMID 11945275]; NME6 [PMID 11945275]; PIGA [PMID 7680492, 8193350, 8407896, 8806613, 9325057, 9463366 and 6 more]; PIGC [PMID 7680492, 8193350, 8407896, 8806613, 9325057, 9463366 and 6 more].
SI catalyses a step that follows the step catalysed by PIGH [PMID 7680492, 8193350, 8407896, 8806613, 9325057, 9463366 and 6 more]; PIGP [PMID 7680492, 8193350, 8407896, 8806613, 9325057, 9463366 and 6 more]; PIGQ [PMID 7680492, 8193350, 8407896, 8806613, 9325057, 9463366 and 6 more]; PNPO [PMID 2198022, 4052378, 4084320, 4272358, 6952783, 10214945 and 1 more]; SLC3A1; SLC3A2; SLC7A9; TALDO1 [PMID 11945275]; TKT [PMID 11945275]; TKTL2 [PMID 11945275]; UGP2 [PMID 9119383, 11945275]; UGT1A1 [PMID 1339448, 2229315, 2627761, 3090812, 3988241, 7263841 and 12 more].
SI catalyses a step that precedes the step catalysed by ACOT8 [PMID 179827, 9305892, 11945275]; ALDH5A1 [PMID 4276999, 11945275]; AMY1A [PMID 385176, 890964, 1560017, 3143729, 8528071]; AMY1B [PMID 385176, 890964, 1560017, 3143729, 8528071]; AMY1C [PMID 385176, 890964, 1560017, 3143729, 8528071]; AMY2A [PMID 385176, 890964, 1560017, 3143729, 8528071]; AMY2B [PMID 385176, 890964, 1560017, 3143729, 8528071]; CMPK1 [PMID 10462544, 11912132, 11945275]; CTPS1 [PMID 11945275]; CTPS2 [PMID 11945275]; FASN [PMID 1560017, 3109378, 3143729]; KIAA0319 [PMID 4276999, 11945275]; LYZL1 [PMID 385176, 890964, 1560017, 3143729, 8528071]; MGAM [PMID 807575, 3143729, 3897250, 9446624, 12547908]; NME1 [PMID 11945275]; NME2 [PMID 11945275]; NME3 [PMID 11945275]; NME6 [PMID 11945275]; PNPO [PMID 2198022, 4052378, 4084320, 4272358, 6952783, 10214945 and 1 more]; RRM1 [PMID 11945275, 14729598]; RRM2 [PMID 11945275, 14729598]; SLC2A1 [PMID 807575, 1560017, 1701966, 1756912, 1918382, 2182619 and 58 more]; SLC2A10 [PMID 807575, 1560017, 1701966, 1756912, 1918382, 2182619 and 57 more]; SLC2A11 [PMID 1560017, 1634504, 1695905, 1701966, 2182619, 2656669 and 28 more]; SLC2A12 [PMID 807575, 1560017, 1701966, 1756912, 1918382, 2182619 and 55 more].
SI catalyses a step that precedes the step catalysed by SLC2A14 [PMID 807575, 1560017, 1701966, 1756912, 1918382, 2182619 and 55 more]; SLC2A2 [PMID 807575, 1560017, 1634504, 1695905, 1701966, 1756912 and 58 more]; SLC2A3 [PMID 807575, 1560017, 1701966, 1756912, 1918382, 2182619 and 55 more]; SLC2A4 [PMID 807575, 1560017, 1701966, 1756912, 1918382, 2182619 and 55 more]; SLC2A5 [PMID 807575, 1550217, 1560017, 1634504, 1695905, 1701966 and 15 more]; SLC2A6 [PMID 807575, 1560017, 1701966, 1756912, 1918382, 2182619 and 55 more]; SLC2A7 [PMID 1560017, 1634504, 1695905, 1701966, 2182619, 2656669 and 28 more]; SLC2A8 [PMID 807575, 1560017, 1634504, 1695905, 1701966, 1756912 and 58 more]; SLC2A9 [PMID 1560017, 1701966, 2182619, 2656669, 3103217, 3143729 and 25 more]; SLC5A1 [PMID 807575, 1415574, 1560017, 2490366, 3143729, 3800897 and 19 more]; SLC5A10 [PMID 1372904, 1415574, 1560017, 3143729, 7537337, 7789985 and 5 more]; SLC5A12 [PMID 1372904, 1415574, 1560017, 3143729, 7537337, 7789985 and 5 more]; SLC5A2 [PMID 807575, 1372904, 1415574, 1560017, 3143729, 3800897 and 18 more]; SLC5A3 [PMID 1372904, 1415574, 1560017, 3143729, 7537337, 7789985 and 5 more]; SLC5A9 [PMID 807575, 1372904, 1415574, 1560017, 3143729, 3800897 and 17 more]; TALDO1 [PMID 11945275]; TKT [PMID 11945275]; TKTL2 [PMID 11945275]; UAP1 [PMID 9603950, 11945275]; UAP1L1 [PMID 9603950, 11945275]; UGP2 [PMID 9119383, 11945275].
SI controls consumption of UDP(3-) [PMID 11945275]; UTP(4-) [PMID 11945275]; sedoheptulose 1,7-bisphosphate(4-) [PMID 11945275]; sedoheptulose 7-phosphate(2-) [PMID 11945275]; sucrose [PMID 807575, 1560017, 3143729, 3800897, 3897250, 16329100 and 1 more].
SI controls production of D-fructose [PMID 807575, 1560017, 3143729, 3800897, 3897250]; D-glucopyranose [PMID 807575, 1560017, 3143729]; UDP(3-) [PMID 11945275]; UTP(4-) [PMID 11945275]; maltose [PMID 807575, 3897250, 9446624, 12547908]; sedoheptulose 1,7-bisphosphate(4-) [PMID 11945275]; sedoheptulose 7-phosphate(2-) [PMID 11945275].